relaxin family peptide receptor 1
KEGG ortholog K04306
Symbol: RXFP1, LGR7

Pathways:
* Neuroactive ligand-receptor interaction (map04080)
* Relaxin signaling pathway (map04926)

Functional classification:
* KEGG Orthology (KO) > Brite Hierarchies > Protein families: signaling and cellular processes > G protein-coupled receptors
* G protein-coupled receptors > Rhodopsin family > Peptide > Relaxin

Genes in model organisms:
* Homo sapiens (human): RXFP1
* Mus musculus (house mouse): Rxfp1
* Rattus norvegicus (rat): Rxfp1
* Danio rerio (zebrafish): rxfp1

References:
* Scott DJ et al. Identification and characterization of the mouse and rat relaxin receptors as the novel orthologues of human leucine-rich repeat-containing G-protein-coupled receptor 7. Clin Exp Pharmacol Physiol 31:828-32 (2004) doi:10.1111/j.1440-1681.2004.04075.x
